Reaction class: C2c-C2y:X+*-*+O7x:C2b+C2b-C2b+C2x; O6a-O7x:*-C2y:C6a-C7x
KEGG reaction class RC01357 (atom-type changes at the reaction centre, the different atoms and the matched atoms)

Substrate-product pairs:
  3-Chloro-cis,cis-muconate / cis-4-Carboxymethylenebut-2-en-4-olide
  2,4-Dichloro-cis,cis-muconate / trans-2-Chloro-4-carboxymethylenebut-2-en-1,4-olide

Reactions:
  3-Chloro-cis,cis-muconate <=> cis-4-Carboxymethylenebut-2-en-4-olide + Hydrochloric acid (R05391)
  2,4-Dichloro-cis,cis-muconate <=> trans-2-Chloro-4-carboxymethylenebut-2-en-1,4-olide + Hydrochloric acid (R05393)

Pathways:
  Chlorocyclohexane and chlorobenzene degradation (rn00361)
  Microbial metabolism in diverse environments (rn01120)
